EC 3.2.1.53: beta-N-acetylgalactosaminidase

Class: Hydrolases (EC 3.-.-.-) > Glycosylases (EC 3.2.-.-) > Glycosidases, i.e. enzymes hydrolyzing O- and S-glycosyl compounds (EC 3.2.1.-)
Reaction catalysed:
- Hydrolysis of terminal non-reducing N-acetyl-D-galactosamine residues in N-acetyl-beta-D-galactosaminides
Pathways recorded on its proteins:
- Glycan degradation (1)

Swiss-Prot proteins (1 in 1 organisms):
- Akkermansia muciniphila (strain ATCC BAA-835 / DSM 22959 / JCM 33894 / BCRC 81048 / CCUG 64013 / CIP 107961 / Muc): Amuc_0868 (B2UQG6)
